# spoVT

Organism: Bacillus subtilis 168
Source: DBTBS 4.1

Genes
Genes Synonyms Direction Genome position Function COG ID
spoVT yabL + 64099..64635 COG2002K

Operon evidence: insertional mutant
Reference: Bagyan I, et al. (1996), Asai K, et al. (2001)
Comments: An extensive extensive screening for transcripts in the region from rrnO to spo0H by Asai et al. revealed no transcripts containing spoVT and the downstream gene yabM. Transcription of the upstream mfd gene was found to continue into spoVT.

Promoters

Binding factor Regulation Location Absolute position Binding seq.(cis-element) Experimental evidence
SigG Promoter -37:+3 63979..64018 GGTGTATATTACATTTGATGTGACGGATACTAATTTCAAG Bagyan I, et al. (1996): RG DB OV PE
SpoVT Negative ND ND ND Bagyan I, et al. (1996): DB

Terminator

Terminator sequence Absolute position Position from stop codon Free energy [kcal/mol] Downstream of
GTAAAGAACAGCTCTCCTTGGGACGCTGTTCTTTTTCATGCGTGCC
     >>>>>>>>>>>   <<<<<<<<<<<<
64670..64695
35..60
-15.2
spoVT
